# Fibrinogen Deficiency
Organism: Homo sapiens
Source: DisGeNet, disease

Members (4):
- ABCB11, FGA, FGB, FGG